Relations of Homo sapiens SYTL5 in Comparative Toxicogenomics Database, through Pathway Commons
Gene-to-gene relations here were derived automatically, often by joining two papers through a shared chemical. They need not mean that one gene acts on the other.

SYTL5 has its expression controlled by EGF [PMID 24758408]; ESR2 [PMID 20404318]; NOG [PMID 27188386].
SYTL5 is affected by 17beta-estradiol [PMID 19167446, 20404318, 20660070, 21185374, 24758408, 31614463]; CGP 52608 [PMID 28238834]; Enterolactone [PMID 19167446]; Licochalcone B [PMID 33647349]; N(alpha)-methyl-L-tryptophan [PMID 31054353]; O-methyleugenol [PMID 32234424]; Resveratrol [PMID 19167446]; S-(1,2-dichlorovinyl)-L-cysteine [PMID 35811015]; aflatoxin B1 [PMID 27153756]; all-trans-retinoic acid [PMID 21934132, 23830798]; benzo[a]pyrene [PMID 27901495, 32234424]; bis(2-ethylhexyl) phthalate [PMID 31163220]; cadmium atom [PMID 24376830]; carbamazepine [PMID 25979313]; cosmetic [PMID 33325755]; coumestrol [PMID 19167446]; cyclosporin A [PMID 27989131]; dorsomorphin [PMID 27188386]; flame retardant [PMID 33325755]; ivermectin [PMID 32959892]; lipopolysaccharide [PMID 35811015]; methylmercury chloride [PMID 23179753, 28001369]; perfluorooctanoic acid [PMID 33325755]; phenylmercury acetate [PMID 26272509, 27188386]; phytoestrogen [PMID 33325755].
SYTL5 is affected by plasticiser [PMID 33325755]; progesterone [PMID 20660070]; sodium arsenite [PMID 34032870, 37682722]; sunitinib [PMID 31533062]; trichostatin A [PMID 24935251]; valproic acid [PMID 23179753, 24383497, 25979313, 28001369]; vorinostat [PMID 26272509, 27188386].
SYTL5 is in a complex with RORA.